MNXR174808: ATP phosphohydrolase (disaccharide-importing)

Reaction: trigalacturonate [side 1] + H(+) [side 1] + ADP [side 1] + phosphate [side 1] = trigalacturonate [side 2] + ATP [side 1] + H2O [side 1]
Mass and charge balanced. Transport between compartments.
Compounds:
- trigalacturonate (MNXM169296; metacycM:CPD-10309), C18H21O18, charge -3, SMILES O=C([O-])C1=C[C@H](O)[C@@H](O)[C@@H](O[C@@H]2[C@H](O)[C@@H](O)[C@@H](O[C@@H]3[C@H](O)[C@@H](O)C(O)O[C@@H]3C(=O)[O-])O[C@@H]2C(=O)[O-])O1
- H(+) (MNXM1; mnx:PROTON), H, charge 1, SMILES [H+]
- ADP (MNXM40333; chebi:456216), C10H12N5O10P2, charge -3, SMILES NC1=NC=NC2=C1N=CN2[C@@H]1O[C@H](COP(=O)([O-])OP(=O)([O-])[O-])[C@@H](O)[C@H]1O
- phosphate (MNXM9; chebi:43474), HO4P, charge -2, SMILES [H]OP(=O)([O-])[O-]
- ATP (MNXM3; chebi:30616), C10H12N5O13P3, charge -4, SMILES NC1=NC=NC2=C1N=CN2[C@@H]1O[C@H](COP(=O)([O-])OP(=O)([O-])OP(=O)([O-])[O-])[C@@H](O)[C@H]1O
- H2O (WATER; mnx:WATER), H2O, charge 0, SMILES [H]O[H]
EC numbers: 3.6.3.18 (Transferred entry: 7.5.2.2)

The same reaction in each source database:
- ModelSEED rxn18488 (ATP phosphohydrolase (disaccharide-importing); 3.6.3.18-RXN.ce.metaexp.CPD-10309_CPD-10309; oligosaccharide-transporting ATPase): H2O [inside] + ATP [inside] + trigalacturonate [outside] = ADP [inside] + Phosphate [inside] + H+ [inside] + trigalacturonate [inside]
